Kinetic measurements of one enzymatic reaction
Bacillus amyloliquefaciens: licheninase (EC 3.2.1.73), xylB (Q45VU1), Q84F88. Source: Construction and characterization of a bifunctional fusion enzyme of Bacillus-sourced beta-glucanase and xylanase expressed in Escherichia coli (PMID 16907724).
  forward direction; rate law Michaelis-Menten; recombinant; pH 9, 60 °C; concentration(1,3-beta-D-Glucan) 1 to 10 mg/ml, kcat/Km(1,3-beta-D-Glucan) 108.2 ± 0.4 l g^-1 s^-1, kcat 300.8 ± 1.083 s^-1, Km(1,3-beta-D-Glucan) 2.78 ± 0.22 mg/ml
Bacillus amyloliquefaciens: licheninase (EC 3.2.1.73), Q84F88. Source: Construction and characterization of a bifunctional fusion enzyme of Bacillus-sourced beta-glucanase and xylanase expressed in Escherichia coli (PMID 16907724).
  forward direction; rate law Michaelis-Menten; recombinant; pH 9, 60 °C; kcat 109.4 ± 0.5333 s^-1, kcat/Km(1,3-beta-D-Glucan) 26.05 ± 0.2167 l g^-1 s^-1, concentration(1,3-beta-D-Glucan) 1 to 10 mg/ml, Km(1,3-beta-D-Glucan) 4.2 ± 0.35 mg/ml
Hordeum vulgare: glucan 1,3-beta-glucosidase (EC 3.2.1.58). Source: Barley beta-D-glucan exohydrolases with beta-D-glucosidase activity. Purification, characterization, and determination of primary structure from a cDNA clone (PMID 8617814).
  forward direction; tissue seed

Reaction: H2O + 1,3-beta-D-Glucan <-> D-Glucose + 1,3-beta-D-Glucan (SABIO-RK)
Pathways: Metabolic pathways; Starch and sucrose metabolism
KEGG Reaction: R00308